Organism: Prochlorococcus marinus (strain AS9601)

Sub-pathway: spermidine from putrescine
Step 1 of 1: Polyamine aminopropyltransferase, gene speE (A9601_18951), UniProt A2BTR7, EC 2.5.1.16
  S-adenosyl 3-(methylsulfanyl)propylamine + putrescine = S-methyl-5'-thioadenosine + spermidine + H(+) [RHEA:12721]
  Location: Cytoplasm
  Function: Catalyzes the irreversible transfer of a propylamine group from the amino donor S-adenosylmethioninamine (decarboxy-AdoMet) to putrescine (1,4-diaminobutane) to yield spermidine.
  Evidence for the pathway: by sequence model

Pathway: spermidine biosynthesis (amine and polyamine biosynthesis) in Prochlorococcus marinus (strain AS9601).
